Organism: Homo sapiens

Steps in order:

1. ETA is phosphorylated to PETA by CHK/ETNK
In the cytosol, ethanolamine (ETA) is phosphorylated to phosphoethanolamine (PETA) by choline kinase (CHK) dimer or by ethanolamine kinase 1/2 (ETNK1/2) (Lykidis et al. 2001, Gallego-Ortega et al. 2009). CHK dimer consists of either choline kinase alpha subunit (CHKA) or beta subunit (CHKB) homodimer, or of CHKA:CHKB heterodimer.
Inputs: ETA + ATP
Outputs: PETA + ADP
Location: cytosol
Enzyme or catalyst: CHK/ETNK, ethanolamine kinase activity (EC 2.7.1.82)
Where:
  ETA = ethanolaminium(1+)
  PETA = O-phosphoethanolamine
  CHK/ETNK = any of CHKA:CHKA, CHKB:CHKB, CHKA:CHKB, ETNK1, ETNK2
  CHKA:CHKA = complex of 2 CHKA
  CHKB:CHKB = complex of 2 CHKB
  CHKA:CHKB = complex of CHKB, CHKA
References, PMID: 19915674, 11044454
Follows, from another pathway: GPETA is hydrolyzed to ETA and G3P by GPCPD1
Next: step 2, step 3, step 4

2. PETA is dephosphorylated to ETA by PHOSPHO1
In the cytosol, phosphoethanolamine (PETA) is dephosphorylated to ethanolamine (ETA) by phosphoethanolamine/phosphocholine phosphatase (PHOSPHO1) (Roberts et al. 2004).
Inputs: PETA + H2O
Outputs: Pi + ETA
Location: cytosol
Enzyme or catalyst: PHOSPHO1:Mg2+, phosphoethanolamine phosphatase activity (EC 3.1.3.75)
Where:
  PHOSPHO1:Mg2+ = complex of PHOSPHO1, Mg2+
References, PMID: 15175005
Next: step 1

3. PETA and CTP are condensed to CDP-ETA by PCY2
At the endoplasmic reticulum (ER) membrane, active membrane-bound ethanolamine-phosphate cytidylyltransferase (PCY2) dimer condenses phosphoethanolamine (PETA) and cytidine triphosphate (CTP) to produce CDP-ethanolamine (CDP-ETA) (Zhu et al. 2008, Nakashima et al. 1997).
Inputs: CTP + PETA
Outputs: CDP-ETA + PPi
Location: cytosol
Enzyme or catalyst: PCYT2 dimer [endoplasmic reticulum membrane], ethanolamine-phosphate cytidylyltransferase activity (EC 2.7.7.14)
Where:
  CDP-ETA = CDP-ethanolamine(1-)
  PCYT2 dimer = complex of 2 PCYT2
References, PMID: 18583706, 9083101
Next: step 9

4. PXLP-K278-ETNPPL tetramer hydrolyses PETA
In mitochondria, ethanolamine-phosphate phospho-lyase and 5-phosphohydroxy-L-lysine phospho-lyase (ETNPPL and PHYKPL respectively) are two closely related pyridoxal-phosphate-dependent, homotetrameric ammoniophospholyases that hydrolyse phosphoethanolamine (PETA) and 5-phosphohydroxylysine (5PHL) respectively (Veiga-da-Cunha et al. 2012). PETA is a component and a precursor of phospholipids whereas 5PHL is a breakdown product of collagen. ETNPPL utilises one pyridoxal 5'-phosphate (PXLP) as cofactor per subunit.
Inputs: PETA + H2O
Outputs: CH3CHO + NH3 + Pi
Location: mitochondrial matrix
Enzyme or catalyst: PXLP-K278-ETNPPL tetramer, ethanolamine-phosphate phospho-lyase activity (EC 4.2.3.2)
Where:
  CH3CHO = acetaldehyde
  PXLP-K278-ETNPPL tetramer = complex of 4 PXLP-K278-ETNPPL
  PXLP-K278-ETNPPL: with N6-pyridoxal phosphate-L-lysine at 278
References, PMID: 22241472

5. PS transports from the ER membrane to the IM membrane
Transport of phosphatidylserine (PS) occurs via membrane contact sites between the endoplasmic reticulum (ER) membrane and the inner mitochondrial (IM) membrane. This event has been inferred from rats (Vance 1990, Vance 1991).
Inputs: PS [endoplasmic reticulum membrane]
Outputs: PS [mitochondrial inner membrane]
Where:
  PS = 3-sn-phosphatidyl-L-serine
References, PMID: 2332429, 1898727
Follows, from another pathway: PC is converted to PS by PTDSS1; PE is converted to PS by PTDSS2; 1-acyl LPS is acylated to PS by LPSAT; 2-acyl LPS is acylated to PS by LPSAT
Next: step 6

6. PS is decarboxylated to PE by PISD
At the inner mitochondrial (IM) membrane, phosphatidylserine decarboxylase proenzyme (heterodimer of two chains from the same protein) (PISD) decarboxylates phosphatidylserine (PS) to phosphatidylethanolamine (PE). This event has been inferred from rats and limited data for a human PISD (Forbes et al. 2007).
Inputs: PS [mitochondrial inner membrane]
Outputs: CO2 [mitochondrial matrix] + PE [mitochondrial inner membrane]
Enzyme or catalyst: PISD:Pyruvoyl [mitochondrial inner membrane], phosphatidylserine decarboxylase activity (EC 4.1.1.65)
Where:
  PE = phosphatidylethanolamine zwitterion
  PISD:Pyruvoyl = complex of Pyruvoyl, PISD(378-409), PISD(1-377)
  Pyruvoyl = pyruvoyl group
References, PMID: 17478478
Next: step 7
Leads on, in another pathway, to: MLCL and PE are converted to CL and 1-acyl LPE by TAZ (IM) (Reversible)

7. PE transports from the mitochondrial membrane to the ER
Transport of phosphatidylethanolamine (PE) occurs via membrane contact sites between the mitochondrial membrane and the endoplasmic reticulum (ER) membrane. The event is inferred from rats (Vance 1990, Vance 1991).
Inputs: PE [mitochondrial inner membrane]
Outputs: PE [endoplasmic reticulum membrane]
References, PMID: 2332429, 1898727
Follows, from another pathway: CL and 1-acyl LPE are converted to MLCL and PE by TAZ (IM) (Reversible)
Leads on, in another pathway, to: PE is methylated to PC by PEMT; PE is converted to PS by PTDSS2; PE is hydrolyzed to 2-acyl LPE by PLA2[4]; PE is hydrolyzed to 1-acyl LPE by PLA2[2]; HRASLS transfer acyl group from PC to PE to form NAPE; PE is hydrolyzed to 2-acyl LPE by PLA2G4C; PE is hydrolyzed to 1-acyl LPE by PLA2[3]

8. PA is dephosphorylated to DAG by LPIN
At the endoplasmic reticulum (ER) membrane, phosphatidate phosphatase 1-3 (LPIN) dephosphorylates phosphatidic acid (PA) to form diacylglycerol (DAG) (Grimsey et al. 2008, Donkor et al. 2007).
Inputs: PA [endoplasmic reticulum membrane] + H2O [cytosol]
Outputs: DAG [endoplasmic reticulum membrane] + Pi [cytosol]
Enzyme or catalyst: LPIN [endoplasmic reticulum membrane], phosphatidate phosphatase activity (EC 3.1.3.4)
Where:
  PA = phosphatidate(2-)
  DAG = 1,2-diacyl-sn-glycerol
  LPIN = any of LPIN1:Mg2+, LPIN2:Mg2+, LPIN3:Mg2+
  LPIN1:Mg2+ = complex of Mg2+, LPIN1
  LPIN2:Mg2+ = complex of Mg2+, LPIN2
  LPIN3:Mg2+ = complex of LPIN3, Mg2+
References, PMID: 17158099, 18694939
Follows, from another pathway: 1-acyl LPA is acylated to PA by AGPAT (LPAAT); PC is hydrolyzed to PA and choline by PLD1/2
Next: step 9
Leads on, in another pathway, to: CDP-Cho and DAG are converted to PC by CEPT1 at the ER membrane

9. CDP-ETA and DAG are converted to PE by CEPT1/EPT1
At the endoplasmic reticulum (ER) membrane, choline/ethanolaminephosphotransferase 1 (CEPT1) or ethanolaminephosphotransferase 1 (EPT1) converts CDP- ethanolamine (CDP-ETA) and diacylglycerol (DAG) to phosphatidylethanolamine (PE) and cytidine monophosphate (CMP) (Horibata et al. 2007, Wright et al. 2002, Henneberry et al. 1999, Henneberry et al. 2002, Henneberry et al. 2000).
Inputs: DAG [endoplasmic reticulum membrane] + CDP-ETA [cytosol]
Outputs: PE [endoplasmic reticulum membrane] + CMP [cytosol]
Enzyme or catalyst: CEPT1/EPT1 [endoplasmic reticulum membrane], ethanolaminephosphotransferase activity (EC 2.7.8.1)
Where:
  CMP = cytidine 5'-monophosphate(2-)
  CEPT1/EPT1 = any of CEPT1:Mg2+/Mn2+, EPT1:Mg2+/Mn2+
  CEPT1:Mg2+/Mn2+ = complex of CEPT1, Mg2+/Mn2+
  Mg2+/Mn2+ = any of Mg2+, Mn2+
  EPT1:Mg2+/Mn2+ = complex of Mg2+/Mn2+, EPT1 (SELENOI)
References, PMID: 10893425, 17132865, 10191259, 12216837, 12221122
Follows, from another pathway: TAG is hydrolyzed to DAG by PNPLA2/3; 2-MAG is transacylated to DAG by PNPLA2/3
Leads on, in another pathway, to: PE is methylated to PC by PEMT; PE is converted to PS by PTDSS2; PE is hydrolyzed to 2-acyl LPE by PLA2[4]; PE is hydrolyzed to 1-acyl LPE by PLA2[2]; PE is hydrolyzed to 2-acyl LPE by PLA2G4C; PE is hydrolyzed to 1-acyl LPE by PLA2[3]

Participating genes (13): CEPT1, CHKA, CHKB, ETNK1, ETNK2, ETNPPL, LPIN1, LPIN2, LPIN3, PCYT2, PHOSPHO1, PISD, SELENOI

Name of the pathway: Synthesis of PE
Reactome R-HSA-1483213; GO: phosphatidylethanolamine biosynthetic process (GO:0006646)

Parent pathway: Glycerophospholipid biosynthesis

De novo (Kennedy pathway) synthesis of phosphatidylethanolamine (PE) involves phosphorylation of ethanolamine (ETA) to phosphoethanolamine (PETA) followed by condensing with cytidine triphosphate (CTP) to form CDP-ethanolamine (CDP-ETA). Diacylglycerol (DAG) and CDP-ETA together then form PE. Alternatively, PE is formed when phosphatidylserine (PS) is decarboxylated by phosphatidylserine decarboxylase proenzyme (PISD) (Henneberry et al. 2002, Vance 1991, Vance 1990).
References, PMID: 2332429, 1898727, 12221122